Organism: Bacillus subtilis 168
Source: SubtiWiki

Genes in order:
1. trmFO (BSU_16130): tRNA:m(5)U-54 methyltransferase
2. codV (BSU_16140): site-specific integrase/recombinase
3. clpQ (BSU_16150): two-component ATP-dependent protease
4. clpY (BSU_16160): two-component ATP-dependent protease, ATPase subunit
5. codY (BSU_16170): transcriptional pleiotropic repressor

Repressed by: codY
Sigma factor: sigA

Operon: trmFO to codY operon
